Target: TAGLN2
Organism: Homo sapiens
Identifier: P37802
Protein name: Transgelin-2

Regulation collected from pathway and interaction resources:
1. MAPK1 (Mitogen-activated protein kinase 1) activates TAGLN2 [PhosphoSite, REACH, SIGNOR, Sparser, iPTMnet; PMID 30041673, 33898417]
2. PRKACA (cAMP-dependent protein kinase catalytic subunit alpha) acts on TAGLN2 [PhosphoSite, iPTMnet; PMID 21577206, 25844069]
3. CDK14 (Cyclin-dependent kinase 14) inhibits TAGLN2 [PhosphoSite, SIGNOR, iPTMnet; PMID 21577206]
4. Signalling regulators without a cited paper, each acts on TAGLN2: PRKCA [PhosphoSite, iPTMnet]
5. Signalling regulators without a cited paper, each activates TAGLN2: WEE1 [PhosphoNetworks, Wang]
6. AR (Androgen receptor) regulates transcription of TAGLN2 [HTRIdb; PMID 20610535]
7. STAT6 (Signal transducer and activator of transcription 6) regulates transcription of TAGLN2 [PAZAR; PMID 21828071]
8. hsa-miR-1-3p targets the mRNA of TAGLN2 [miRTarBase, miRecords, ncRDeathDB; PMID 20144220, 21304530, 21701775, 21745735, 26414725, 15685193, 21378409]
9. hsa-miR-133a-3p targets the mRNA of TAGLN2 [miRTarBase, ncRDeathDB; PMID 21304530, 21701775, 21745735, 25421410, 25620172]
10. hsa-miR-133a-5p targets the mRNA of TAGLN2 [ncRDeathDB; PMID 21304530, 21701775, 25421410, 25620172]
11. hsa-miR-1-5p targets the mRNA of TAGLN2 [ncRDeathDB; PMID 21304530, 21378409, 21701775]
12. hsa-miR-133b targets the mRNA of TAGLN2 [miRTarBase; PMID 24959893]
13. Phosphorylation at Ser11 by PRKCA [PhosphoSite]
14. Phosphorylation at Ser83 by CDK14 [PhosphoSite, SIGNOR; PMID 21577206]
15. Phosphorylation at Ser145 by MAPK1 [PhosphoSite, REACH, SIGNOR, Sparser; PMID 30041673, 33898417]
16. Phosphorylation at Ser163 by CDK14 [PhosphoSite, SIGNOR; PMID 21577206]; PRKACA [PhosphoSite]
17. Phosphorylation at Thr180 by PRKCA [PhosphoSite]
18. Phosphorylation at Ser185 by PRKCA [PhosphoSite]

Intercellular roles and location: ecm, intracellular
NetPath pathways: Epidermal growth factor receptor (EGFR); Thymic stromal lymphopoietin (TSLP)